Pathway figure: Signaling complexes are induced by TNFA to mediate NFKB activation, apoptosis, and necroptosis
Paper: Alternative cell death mechanisms in development and beyond. Junying Yuan, et al. Genes Dev. 2010 Dec 1;24(23):2592-2602. PMC2994033, F1
Text mining of the figure suggests these Homo sapiens genes: CYLD, TRAF2, TRADD, FADD

Caption: The signaling complexes are induced by TNFα to mediate NF-κB activation, apoptosis, and necroptosis. Stimulation of TNFR1 by TNFα leads to the formation of an intracellular complex at the cytoplasmic membrane (complex I) that includes TRADD, TRAF2, RIP1, and cIAP1. Ubiquitination of RIP1 at K377 by cIAP1 leads to the recruitment of NEMO, a regulatory subunit of the IKK complex that in turn activates the NF-κB pathway. RIP1 is also involved in the formation of complex IIa, including FADD and caspase-8, to activate a caspase cascade to mediate apoptosis. Under apoptosis-deficient conditions, or when cells are infected by certain viruses, RIP1 interacts with RIP3 to form complex IIb, which is involved in mediating necroptosis. The formation complex IIb requires the kinase activity of RIP1 that is inhibited by Nec-1. (Reproduced from with permission from Elsevier [© 2009].)
